# Ectodermal dysplasia-syndactyly syndrome
KEGG disease H00647
Category: Congenital malformation

Ectodermal dysplasia-syndactyly syndrome (EDSS) is a rare form of ectodermal dysplasia characterized by co-existence of abnormalities in skin/skin-derived structures and bilateral partial cutaneous syndactyly. The causative gene of EDSS is PVRL4, a cell adhesion molecule implicated in cadherin-based adherens junctions.

Genes:
- NECTIN4 (nectin cell adhesion molecule 4)

Pathways:
- Adherens junction (hsa04520)
- IGSF CAM signaling (hsa04517)

Networks:
- IgSF CAM signaling (nt06546)

Classification:
- Human diseases in ICD-11 classification > 20 Developmental anomalies > Multiple developmental anomalies or syndromes > LD27  Syndromes with skin or mucosal anomalies as a major feature
- Pathway-based classification of diseases > Cellular processes > nt06546  IgSF CAM signaling

Cross-references:
- ICD-11: LD27.0Y
- OMIM: 613573

References:
- Jelani M et al. Mutation in PVRL4 gene encoding nectin-4 underlies ectodermal-dysplasia-syndactyly syndrome (EDSS1). J Hum Genet 56:352-7 (2011) doi:10.1038/jhg.2011.18
- Brancati F et al. Mutations in PVRL4, encoding cell adhesion molecule nectin-4, cause ectodermal dysplasia-syndactyly syndrome. Am J Hum Genet 87:265-73 (2010) doi:10.1016/j.ajhg.2010.07.003
